SNRPA1 (small nuclear ribonucleoprotein polypeptide A)
Signalling relations curated in SPIKE. Organism: Homo sapiens.

Member of: U2 snRNP (complex)
Interacts with: IKBKE (Y2H) [PMID 17145710]; HNF1A (Y2H) [PMID 17145710, 17353931]; TOP1 (Y2H) [PMID 17145710]; CASP4 (Y2H) [PMID 17145710]; SMNDC1 (Y2H) [PMID 17145710]; VHL (Y2H) [PMID 17145710]; HLA-B (Y2H) [PMID 17145710]; SF3A2 [PMID 17332742]; TRDMT1 (Y2H) [PMID 17145710]; ARF6 (Y2H) [PMID 17145710]; MAGEA6 (Y2H) [PMID 17145710]; GSTK1 (Y2H) [PMID 17145710]